L-arginine biosynthesis in Thermotoga sp. (strain RQ2)

Class: Amino-acid biosynthesis

Regulator: Arginine repressor, gene argR (TRQ2_0560), UniProt B1L9B6
  Location: Cytoplasm
  Function: Regulates arginine biosynthesis genes.

Sub-pathway: N(2)-acetyl-L-ornithine from L-glutamate
Step 2 of 4: Acetylglutamate kinase, gene argB (TRQ2_1041), UniProt B1LAP0, EC 2.7.2.8
  N-acetyl-L-glutamate + ATP = N-acetyl-L-glutamyl 5-phosphate + ADP [RHEA:14629]
  Location: Cytoplasm
  Evidence for the pathway: by sequence model
Step 3 of 4: N-acetyl-gamma-glutamyl-phosphate reductase, gene argC (TRQ2_1043), UniProt B1LAP2, EC 1.2.1.38
  N-acetyl-L-glutamate 5-semialdehyde + phosphate + NADP(+) = N-acetyl-L-glutamyl 5-phosphate + NADPH + H(+) [RHEA:21588]
  Location: Cytoplasm
  Function: Catalyzes the NADPH-dependent reduction of N-acetyl-5-glutamyl phosphate to yield N-acetyl-L-glutamate 5-semialdehyde.
  Evidence for the pathway: by sequence model

Sub-pathway: carbamoyl phosphate from bicarbonate
Step 1 of 1: Carbamoyl phosphate synthase large chain, gene carB (TRQ2_0380), UniProt B1L8T8, EC 6.3.4.16, 6.3.5.5
  hydrogencarbonate + L-glutamine + 2 ATP + H2O = carbamoyl phosphate + L-glutamate + 2 ADP + phosphate + 2 H(+) [RHEA:18633]
  hydrogencarbonate + NH4(+) + 2 ATP = carbamoyl phosphate + 2 ADP + phosphate + 2 H(+) [RHEA:18029]
  Cofactors: Mg(2+), Mn(2+)
  Function: Large subunit of the glutamine-dependent carbamoyl phosphate synthetase (CPSase). CPSase catalyzes the formation of carbamoyl phosphate from the ammonia moiety of glutamine, carbonate, and phosphate donated by ATP, constituting the first step of 2 biosynthetic pathways, one leading to arginine and/or urea and the other to pyrimidine nucleotides. The large subunit (synthetase) binds the substrates ammonia (free or transferred from glutamine from the small subunit), hydrogencarbonate and ATP and carries out an ATP-coupled ligase reaction, activating hydrogencarbonate by forming carboxy phosphate which reacts with ammonia to form carbamoyl phosphate.
  Evidence for the pathway: by sequence model

Sub-pathway: L-arginine from L-ornithine and carbamoyl phosphate
Step 2 of 3: Argininosuccinate synthase, gene argG (TRQ2_1045), UniProt B1LAP4, EC 6.3.4.5
  L-citrulline + L-aspartate + ATP = 2-(N(omega)-L-arginino)succinate + AMP + diphosphate + H(+) [RHEA:10932]
  Location: Cytoplasm
  Evidence for the pathway: by sequence model
